RNF114
Organism: Homo sapiens
Identifier: Q9Y508
Protein name: E3 ubiquitin-protein ligase RNF114

Regulation collected from pathway and interaction resources:
1. BIRC6+RPS27A complex activates RNF114 [SIGNOR; PMID 34199813]
2. BIRC6+UBA52 complex activates RNF114 [SIGNOR; PMID 34199813]
3. BIRC6+UBB complex activates RNF114 [SIGNOR; PMID 34199813]
4. BIRC6+UBC complex activates RNF114 [SIGNOR; PMID 34199813]
5. RPS27A+UBE2A complex activates RNF114 [SIGNOR; PMID 34199813]
6. RPS27A+UBE2B complex activates RNF114 [SIGNOR; PMID 34199813]
7. RPS27A+UBE2C complex activates RNF114 [SIGNOR; PMID 34199813]
8. RPS27A+UBE2D1 complex activates RNF114 [SIGNOR; PMID 34199813]
9. RPS27A+UBE2D2 complex activates RNF114 [SIGNOR; PMID 34199813]
10. RPS27A+UBE2D3 complex activates RNF114 [SIGNOR; PMID 34199813]
11. RPS27A+UBE2D4 complex activates RNF114 [SIGNOR; PMID 34199813]
12. RPS27A+UBE2E1 complex activates RNF114 [SIGNOR; PMID 34199813]
13. RPS27A+UBE2E2 complex activates RNF114 [SIGNOR; PMID 34199813]
14. RPS27A+UBE2E3 complex activates RNF114 [SIGNOR; PMID 34199813]
15. RPS27A+UBE2G1 complex activates RNF114 [SIGNOR; PMID 34199813]
16. RPS27A+UBE2G2 complex activates RNF114 [SIGNOR; PMID 34199813]
17. RPS27A+UBE2H complex activates RNF114 [SIGNOR; PMID 34199813]
18. RPS27A+UBE2I complex activates RNF114 [SIGNOR; PMID 34199813]
19. RPS27A+UBE2J1 complex activates RNF114 [SIGNOR; PMID 34199813]
20. RPS27A+UBE2J2 complex activates RNF114 [SIGNOR; PMID 34199813]
21. RPS27A+UBE2K complex activates RNF114 [SIGNOR; PMID 34199813]
22. RPS27A+UBE2L3 complex activates RNF114 [SIGNOR; PMID 34199813]
23. RPS27A+UBE2L5 complex activates RNF114 [SIGNOR; PMID 34199813]
24. RPS27A+UBE2L6 complex activates RNF114 [SIGNOR; PMID 34199813]
25. RPS27A+UBE2M complex activates RNF114 [SIGNOR; PMID 34199813]
26. RPS27A+UBE2N complex activates RNF114 [SIGNOR; PMID 34199813]
27. RPS27A+UBE2NL complex activates RNF114 [SIGNOR; PMID 34199813]
28. RPS27A+UBE2Q1 complex activates RNF114 [SIGNOR; PMID 34199813]
29. RPS27A+UBE2Q2 complex activates RNF114 [SIGNOR; PMID 34199813]
30. RPS27A+UBE2R2 complex activates RNF114 [SIGNOR; PMID 34199813]
31. RPS27A+UBE2S complex activates RNF114 [SIGNOR; PMID 34199813]
32. RPS27A+UBE2T complex activates RNF114 [SIGNOR; PMID 34199813]
33. RPS27A+UBE2U complex activates RNF114 [SIGNOR; PMID 34199813]
34. RPS27A+UBE2V1 complex activates RNF114 [SIGNOR; PMID 34199813]
35. RPS27A+UBE2V2 complex activates RNF114 [SIGNOR; PMID 34199813]
36. RPS27A+UBE2W complex activates RNF114 [SIGNOR; PMID 34199813]
37. RPS27A+UBE2Z complex activates RNF114 [SIGNOR; PMID 34199813]
38. UBA52+UBE2A complex activates RNF114 [SIGNOR; PMID 34199813]
39. UBA52+UBE2B complex activates RNF114 [SIGNOR; PMID 34199813]
40. UBA52+UBE2C complex activates RNF114 [SIGNOR; PMID 34199813]
41. UBA52+UBE2D1 complex activates RNF114 [SIGNOR; PMID 34199813]
42. UBA52+UBE2D2 complex activates RNF114 [SIGNOR; PMID 34199813]
43. UBA52+UBE2D3 complex activates RNF114 [SIGNOR; PMID 34199813]
44. UBA52+UBE2D4 complex activates RNF114 [SIGNOR; PMID 34199813]
45. UBA52+UBE2E1 complex activates RNF114 [SIGNOR; PMID 34199813]
46. UBA52+UBE2E2 complex activates RNF114 [SIGNOR; PMID 34199813]
47. UBA52+UBE2E3 complex activates RNF114 [SIGNOR; PMID 34199813]
48. UBA52+UBE2G1 complex activates RNF114 [SIGNOR; PMID 34199813]
49. UBA52+UBE2G2 complex activates RNF114 [SIGNOR; PMID 34199813]
50. UBA52+UBE2H complex activates RNF114 [SIGNOR; PMID 34199813]
51. UBA52+UBE2I complex activates RNF114 [SIGNOR; PMID 34199813]
52. UBA52+UBE2J1 complex activates RNF114 [SIGNOR; PMID 34199813]
53. UBA52+UBE2J2 complex activates RNF114 [SIGNOR; PMID 34199813]
54. UBA52+UBE2K complex activates RNF114 [SIGNOR; PMID 34199813]
55. UBA52+UBE2L3 complex activates RNF114 [SIGNOR; PMID 34199813]
56. UBA52+UBE2L5 complex activates RNF114 [SIGNOR; PMID 34199813]
57. UBA52+UBE2L6 complex activates RNF114 [SIGNOR; PMID 34199813]
58. UBA52+UBE2M complex activates RNF114 [SIGNOR; PMID 34199813]
59. UBA52+UBE2N complex activates RNF114 [SIGNOR; PMID 34199813]
60. UBA52+UBE2NL complex activates RNF114 [SIGNOR; PMID 34199813]
61. UBA52+UBE2Q1 complex activates RNF114 [SIGNOR; PMID 34199813]
62. UBA52+UBE2Q2 complex activates RNF114 [SIGNOR; PMID 34199813]
63. UBA52+UBE2R2 complex activates RNF114 [SIGNOR; PMID 34199813]
64. UBA52+UBE2S complex activates RNF114 [SIGNOR; PMID 34199813]
65. UBA52+UBE2T complex activates RNF114 [SIGNOR; PMID 34199813]
66. UBA52+UBE2U complex activates RNF114 [SIGNOR; PMID 34199813]
67. UBA52+UBE2V1 complex activates RNF114 [SIGNOR; PMID 34199813]
68. UBA52+UBE2V2 complex activates RNF114 [SIGNOR; PMID 34199813]
69. UBA52+UBE2W complex activates RNF114 [SIGNOR; PMID 34199813]
70. UBA52+UBE2Z complex activates RNF114 [SIGNOR; PMID 34199813]
71. UBB+UBE2A complex activates RNF114 [SIGNOR; PMID 34199813]
72. UBB+UBE2B complex activates RNF114 [SIGNOR; PMID 34199813]
73. UBB+UBE2C complex activates RNF114 [SIGNOR; PMID 34199813]
74. UBB+UBE2D1 complex activates RNF114 [SIGNOR; PMID 34199813]
75. UBB+UBE2D2 complex activates RNF114 [SIGNOR; PMID 34199813]
76. UBB+UBE2D3 complex activates RNF114 [SIGNOR; PMID 34199813]
77. UBB+UBE2D4 complex activates RNF114 [SIGNOR; PMID 34199813]
78. UBB+UBE2E1 complex activates RNF114 [SIGNOR; PMID 34199813]
79. UBB+UBE2E2 complex activates RNF114 [SIGNOR; PMID 34199813]
80. UBB+UBE2E3 complex activates RNF114 [SIGNOR; PMID 34199813]
81. UBB+UBE2G1 complex activates RNF114 [SIGNOR; PMID 34199813]
82. UBB+UBE2G2 complex activates RNF114 [SIGNOR; PMID 34199813]
83. UBB+UBE2H complex activates RNF114 [SIGNOR; PMID 34199813]
84. UBB+UBE2I complex activates RNF114 [SIGNOR; PMID 34199813]
85. UBB+UBE2J1 complex activates RNF114 [SIGNOR; PMID 34199813]
86. UBB+UBE2J2 complex activates RNF114 [SIGNOR; PMID 34199813]
87. UBB+UBE2K complex activates RNF114 [SIGNOR; PMID 34199813]
88. UBB+UBE2L3 complex activates RNF114 [SIGNOR; PMID 34199813]
89. UBB+UBE2L5 complex activates RNF114 [SIGNOR; PMID 34199813]
90. UBB+UBE2L6 complex activates RNF114 [SIGNOR; PMID 34199813]
91. UBB+UBE2M complex activates RNF114 [SIGNOR; PMID 34199813]
92. UBB+UBE2N complex activates RNF114 [SIGNOR; PMID 34199813]
93. UBB+UBE2NL complex activates RNF114 [SIGNOR; PMID 34199813]
94. UBB+UBE2Q1 complex activates RNF114 [SIGNOR; PMID 34199813]
95. UBB+UBE2Q2 complex activates RNF114 [SIGNOR; PMID 34199813]
96. UBB+UBE2R2 complex activates RNF114 [SIGNOR; PMID 34199813]
97. UBB+UBE2S complex activates RNF114 [SIGNOR; PMID 34199813]
98. UBB+UBE2T complex activates RNF114 [SIGNOR; PMID 34199813]
99. UBB+UBE2U complex activates RNF114 [SIGNOR; PMID 34199813]
100. UBB+UBE2V1 complex activates RNF114 [SIGNOR; PMID 34199813]
101. UBB+UBE2V2 complex activates RNF114 [SIGNOR; PMID 34199813]
102. UBB+UBE2W complex activates RNF114 [SIGNOR; PMID 34199813]
103. UBB+UBE2Z complex activates RNF114 [SIGNOR; PMID 34199813]
104. UBC+UBE2A complex activates RNF114 [SIGNOR; PMID 34199813]
105. UBC+UBE2B complex activates RNF114 [SIGNOR; PMID 34199813]
106. UBC+UBE2C complex activates RNF114 [SIGNOR; PMID 34199813]
107. UBC+UBE2D1 complex activates RNF114 [SIGNOR; PMID 34199813]
108. UBC+UBE2D2 complex activates RNF114 [SIGNOR; PMID 34199813]
109. UBC+UBE2D3 complex activates RNF114 [SIGNOR; PMID 34199813]
110. UBC+UBE2D4 complex activates RNF114 [SIGNOR; PMID 34199813]
111. UBC+UBE2E1 complex activates RNF114 [SIGNOR; PMID 34199813]
112. UBC+UBE2E2 complex activates RNF114 [SIGNOR; PMID 34199813]
113. UBC+UBE2E3 complex activates RNF114 [SIGNOR; PMID 34199813]
114. UBC+UBE2G1 complex activates RNF114 [SIGNOR; PMID 34199813]
115. UBC+UBE2G2 complex activates RNF114 [SIGNOR; PMID 34199813]
116. UBC+UBE2H complex activates RNF114 [SIGNOR; PMID 34199813]
117. UBC+UBE2I complex activates RNF114 [SIGNOR; PMID 34199813]
118. UBC+UBE2J1 complex activates RNF114 [SIGNOR; PMID 34199813]
119. UBC+UBE2J2 complex activates RNF114 [SIGNOR; PMID 34199813]
120. UBC+UBE2K complex activates RNF114 [SIGNOR; PMID 34199813]
121. UBC+UBE2L3 complex activates RNF114 [SIGNOR; PMID 34199813]
122. UBC+UBE2L5 complex activates RNF114 [SIGNOR; PMID 34199813]
123. UBC+UBE2L6 complex activates RNF114 [SIGNOR; PMID 34199813]
124. UBC+UBE2M complex activates RNF114 [SIGNOR; PMID 34199813]
125. UBC+UBE2N complex activates RNF114 [SIGNOR; PMID 34199813]
126. UBC+UBE2NL complex activates RNF114 [SIGNOR; PMID 34199813]
127. UBC+UBE2Q1 complex activates RNF114 [SIGNOR; PMID 34199813]
128. UBC+UBE2Q2 complex activates RNF114 [SIGNOR; PMID 34199813]
129. UBC+UBE2R2 complex activates RNF114 [SIGNOR; PMID 34199813]
130. UBC+UBE2S complex activates RNF114 [SIGNOR; PMID 34199813]
131. UBC+UBE2T complex activates RNF114 [SIGNOR; PMID 34199813]
132. UBC+UBE2U complex activates RNF114 [SIGNOR; PMID 34199813]
133. UBC+UBE2V1 complex activates RNF114 [SIGNOR; PMID 34199813]
134. UBC+UBE2V2 complex activates RNF114 [SIGNOR; PMID 34199813]
135. UBC+UBE2W complex activates RNF114 [SIGNOR; PMID 34199813]
136. UBC+UBE2Z complex activates RNF114 [SIGNOR; PMID 34199813]
137. Binding partners, no direction known: AK5 [HPRD, SPIKE; PMID 16169070]; TNFAIP3 [HINT, Lit-BM-17; PMID 25165885, 33961781]; UBC [BioGRID, HINT, InnateDB; PMID 18364390, 19285159, 21571784, 30659753]; UBE2D1 [HINT, IntAct, Lit-BM-17, SPIKE; PMID 21571784, 28625874, 31209351, 33961781, 19549727]; UBE2D2 [HINT, IntAct, Lit-BM-17, SPIKE; PMID 28625874, 29643511, 33961781, 19549727, 26186194]; UBE2D3 [HINT, SPIKE; PMID 28625874, 19549727]; UBE2E1 [HINT, SPIKE; PMID 28625874, 19549727]; XAF1 [HINT, HuRI, IntAct; PMID 23645206, 25313037, 33961781, 32296183]

Intercellular roles and location: intracellular